MNXR118467: tRNA(Ala)(adenine(37)) deaminase

Reaction: an adenine37 in tRNAala (MNXM114615) + H(+) (MNXM1) + H2O (WATER) = a hypoxanthine37 in tRNAala (MNXM114626) + NH4(+) (MNXM729302)
Mass and charge balanced.
EC numbers: 3.5.4.34 (tRNA(Ala)(adenine(37)) deaminase)

The same reaction in each source database:
- MetaCyc RXN-13996: H+ + an adenine37 in tRNAala + H2O = a hypoxanthine37 in tRNAala + ammonium
